Ugt1a2, UDP glucuronosyltransferase 1 family, polypeptide A2 (Rattus norvegicus)

Lipid-related gene in the LIPID MAPS Proteome Database (LMP013549). Gene ID 396527. UniProt Q6T5F2.

Synonyms: Ugt1; Udpgt; UDPGT 1-2;
Map Location: 9q35-q36
KEGG pathways: Ascorbate and aldarate metabolism; Ascorbate biosynthesis, animals, glucose-1P => ascorbate; Chemical carcinogenesis; Drug metabolism - cytochrome P450; Drug metabolism - other enzymes; Glucuronate pathway (uronate pathway); Metabolic pathways; Metabolism of xenobiotics by cytochrome P450; Pentose and glucuronate interconversions; Porphyrin and chlorophyll metabolism; Retinol metabolism; Starch and sucrose metabolism; Steroid hormone biosynthesis
Reactome pathways: Biological oxidations; Glucuronidation; Heme degradation; Metabolism; Metabolism of porphyrins; Phase II conjugation
GO function: transferase activity, transferring hexosyl groups (IEA)
Domains: UDP-glucuronosyl/UDP-glucosyltransferase